Npnt (MGI:MGI:2148811)
GO-CAM causal activity model. Organism: Mus musculus.

Annotated activities:
- Npnt has integrin binding; input Itga1 [physical interaction: PMID 11546798]
- Npnt acts causally upstream of or within positive regulation of cell-substrate adhesion [direct assay: PMID 18757743]
- Npnt acts causally upstream of or within positive regulation of transforming growth factor beta receptor signaling pathway [mutant phenotype: PMID 17537792]
- Npnt acts causally upstream of or within extracellular matrix organization [direct assay: PMID 18757743]
- Npnt acts causally upstream of or within ureteric bud development (results in development of ureteric bud) [mutant phenotype: PMID 17537792]
- Npnt acts causally upstream of or within branching involved in ureteric bud morphogenesis [mutant phenotype: PMID 17537792]
- Npnt acts causally upstream of or within cell-matrix adhesion [direct assay: PMID 11470831]
Other statements:
- Npnt (located in basement membrane (part of embryo)) [direct assay: PMID 18757743]
- Npnt (located in extracellular matrix) [direct assay: PMID 11546798]